MNXR129986: reaction in the MetaNetX namespace

Reaction: Ala-Gly-Gly + H2O = glycylglycine + alanine
Mass and charge balanced.
Compounds:
- Ala-Gly-Gly (MNXM166914; sabiorkM:25707), C7H13N3O4, charge 0, SMILES CC(N)C(O)=NCC(O)=NCC(=O)O
- H2O (WATER; mnx:WATER), H2O, charge 0, SMILES [H]O[H]
- glycylglycine (MNXM727715; chebi:356445), C4H8N2O3, charge 0, SMILES [NH3+]CC(=O)NCC(=O)[O-]
- alanine (MNXM733981; chebi:16449), C3H7NO2, charge 0, SMILES CC(N)C(=O)O
EC numbers: 3.4.11

The same reaction in each source database:
- SABIO-RK 10728: H2O + Ala-Gly-Gly = Alanine + Gly-Gly
